MNXR95281: Acn13acngalgbside hs transport

Reaction: Sialyl (1,3) sialyl (2,6) galactosylgloboside [side 1] = Sialyl (1,3) sialyl (2,6) galactosylgloboside [side 2]
Mass and charge balanced. Transport between compartments.
Compounds:
- Sialyl (1,3) sialyl (2,6) galactosylgloboside (MNXM163578; biggM:acn13acngalgbside_cho)

The same reaction in each source database:
- BiGG ACN13ACNGALGBSIDEte_cho (Acn13acngalgbside hs transport): Sialyl (1,3) sialyl (2,6) galactosylgloboside [extracellular] = Sialyl (1,3) sialyl (2,6) galactosylgloboside [cytosol]
- BiGG ACN13ACNGALGBSIDEtg_cho (Acn13acngalgbside hs intracellular transport): Sialyl (1,3) sialyl (2,6) galactosylgloboside [Golgi] = Sialyl (1,3) sialyl (2,6) galactosylgloboside [cytosol]
- BiGG EX_acn13acngalgbside_cho_e (Sialyl (1,3) sialyl (2,6) galactosylgloboside (cho) exchange): Sialyl (1,3) sialyl (2,6) galactosylgloboside [model boundary] = Sialyl (1,3) sialyl (2,6) galactosylgloboside [extracellular]
